An enzyme class
Reactions measured:
- H2O + S-Adenosyl-L-homocysteine <-> NH3 + S-Inosyl-L-homocysteine

EC 3.5.4.28, S-adenosylhomocysteine deaminase (SABIO-RK enzyme)
Other names: S-adenosyl-L-homocysteine aminohydrolase; adenosylhomocysteine deaminase
Class: Hydrolases > Acting on carbon-nitrogen bonds, other than peptide bonds > In cyclic amidines